# COLD-INDUCED SWEATING SYNDROME 1
Organism: Homo sapiens
Source: DisGeNet, disease

Members (3):
1. CLCF1, CRLF1, KLHL7